Pathway: tricarboxylic acid cycle
Organism: Campylobacter jejuni subsp. jejuni serotype O:23/36 (strain 81-176)

Class: Carbohydrate metabolism

Sub-pathway: succinate from succinyl-CoA (ligase route)
Step 1 of 1: Succinate--CoA ligase [ADP-forming] subunit beta, gene sucC (CJJ81176_0558), UniProt A1VYP2, EC 6.2.1.5
  succinyl-CoA + ADP + phosphate => succinate + ATP + CoA [RHEA:17661]
  succinyl-CoA + GDP + phosphate => GTP + succinate + CoA [RHEA:22120]
  Cofactors: Mg(2+)
  Function: Succinyl-CoA synthetase functions in the citric acid cycle (TCA), coupling the hydrolysis of succinyl-CoA to the synthesis of either ATP or GTP and thus represents the only step of substrate-level phosphorylation in the TCA. The beta subunit provides nucleotide specificity of the enzyme and binds the substrate succinate, while the binding sites for coenzyme A and phosphate are found in the alpha subunit.
  Evidence for the pathway: by sequence model
